Multi-Level Computational Modeling of Anti-Cancer Dendritic Cell Vaccination Utilized to Select Molecular Targets for Therapy Optimization
Multi-Level Computational Modeling of Anti-Cancer Dendritic Cell Vaccination Utilized to Select Molecular Targets for Therapy Optimization. Xin Lai, et al. Front Cell Dev Biol. 2021;9:746359. PMC8847669, F1

Scheme of the multi-scale model accounting for DC vaccine against cancer. The multi-level model contains three parts: the kinetics and bio-distribution of intravenously injected DCs in human organs (including the liver, the lung, and the spleen), the signaling pathways underlying DC maturation, and DC-mediated T-cell response. The labels next to the blue arrowed lines are the corresponding model parameters. The signaling pathway in DCs is drawn using Systems Biology Graphical Notation. A detailed description of the model can be found in .

Automatic matches of the figure's words to Homo sapiens gene names (unchecked): CD70, CXCL8, CD40, TRAF2
